A compound

Properties
* Formula: C11H14O2(C5H8)n

Reactions
* 2-Polyprenylphenol + NADPH + H+ + Oxygen <=> this compound + NADP+ + H2O (R08768, EC 1.14.13.240, 1.14.13.-)
* this compound + S-Adenosyl-L-methionine <=> 2-Polyprenyl-6-methoxyphenol + S-Adenosyl-L-homocysteine (R08769, EC 2.1.1.222)
* 2-Polyprenylphenol + Prephenate + Acceptor <=> this compound + Phenylpyruvate + CO2 + Reduced acceptor (R13439, EC 1.97.1.15)

Pathways
* Ubiquinone and other terpenoid-quinone biosynthesis (map00130)
* Metabolic pathways (map01100)
* Biosynthesis of secondary metabolites (map01110)
* Biosynthesis of cofactors (map01240)

Modules
* Ubiquinone biosynthesis, prokaryotes, chorismate (+ polyprenyl-PP) => ubiquinol (M00117)
* Ubiquinone biosynthesis, O2-independent, prokaryotes, chorismate (+ polyprenyl-PP) => ubiquinol (M00989)

This compound is 2-Polyprenyl-6-hydroxyphenol.
KEGG compound C17551
Also called: 3-Polyprenylcatechol; 3-(all-trans-Polyprenyl)benzene-1,2-diol

Comment
* Generic compound in reaction hierarchy
* n=5-9
* 3-Hexaprenylcatechol

Cross-references
* PubChem: 96023896
